Organism: Rhizobium etli (strain ATCC 51251 / DSM 11541 / JCM 21823 / NBRC 15573 / CFN 42)

Member: Phosphate acyltransferase, gene plsX (RHE_CH01531), UniProt Q2KA02, EC 2.3.1.274
  a fatty acyl-[ACP] + phosphate = an acyl phosphate + holo-[ACP] [RHEA:42292]
  Location: Cytoplasm
  Function: Catalyzes the reversible formation of acyl-phosphate (acyl-PO(4)) from acyl-[acyl-carrier-protein] (acyl-ACP). This enzyme utilizes acyl-ACP as fatty acyl donor, but not acyl-CoA.
  Evidence for the pathway: by sequence model
Member: Glycerol-3-phosphate acyltransferase, gene plsY (RHE_CH01640), UniProt Q2K9P7, EC 2.3.1.275
  an acyl phosphate + sn-glycerol 3-phosphate = a 1-acyl-sn-glycero-3-phosphate + phosphate [RHEA:34075]
  Location: Cell inner membrane; Multi-pass membrane protein
  Function: Catalyzes the transfer of an acyl group from acyl-phosphate (acyl-PO(4)) to glycerol-3-phosphate (G3P) to form lysophosphatidic acid (LPA). This enzyme utilizes acyl-phosphate as fatty acyl donor, but not acyl-CoA or acyl-ACP.
  Evidence for the pathway: by sequence model

Pathway: phospholipid metabolism (lipid metabolism) in Rhizobium etli (strain ATCC 51251 / DSM 11541 / JCM 21823 / NBRC 15573 / CFN 42).
